OptFlux repository model iMF721: Folate biosynthesis
Organism: an organism that the file does not name
15 reactions and 14 genes.
The model file names no subsystems; reactions are grouped by the subsystem or pathway that their identifiers have in BiGG, VMH, KEGG or MetaCyc, so a group may be only a fragment of its pathway.

- H2O + GTP => Formamidopyrimidine nucleoside triphosphate in the cytosol. GTP 7,8-8,9-dihydrolase (EC 3.5.4.16), encoded by (PSHAa0073) or (PSHAa0549).
- H2O + Formamidopyrimidine nucleoside triphosphate <=> Formate + H+ + 2,5-Diaminopyrimidine nucleoside triphosphate in the cytosol. Formamidopyrimidine nucleoside triphosphate 7,8-8,9-dihydrolase (EC 3.5.4.16), encoded by (PSHAa0073) or (PSHAa0549).
- 2,5-Diaminopyrimidine nucleoside triphosphate <=> 2,5-Diamino-6-(5'-triphosphoryl-3',4'-trihydroxy-2'-oxopentyl)- amino-4-oxopyrimidine in the cytosol. GTP 7,8-8,9-dihydrolase (EC 3.5.4.16), encoded by (PSHAa0073) or (PSHAa0549).
- 2,5-Diamino-6-(5'-triphosphoryl-3',4'-trihydroxy-2'-oxopentyl)- amino-4-oxopyrimidine => H2O + 7,8-Dihydroneopterin 3'-triphosphate in the cytosol. 2-Amino-4-hydroxy-6-(erythro-1,2,3-trihydroxypropyl) (EC 3.5.4.16), encoded by (PSHAa0073) or (PSHAa0549).
- 3 H2O + 7,8-Dihydroneopterin 3'-triphosphate => 3 Phosphate + 3 H+ + Dihydroneopterin in the cytosol. 2-Amino-4-hydroxy-6-(erythro-1,2,3-trihydroxypropyl) (EC 3.1.3.1), encoded by PSHAa2977 and PSHAa2976 and PSHAb0500.
- Dihydroneopterin <=> Glycolaldehyde + 6-hydroxymethyl dihydropterin in the cytosol. 2-Amino-4-hydroxy-6-(D-erythro-1,2,3-trihydroxypropyl)-7,8- (EC 4.1.2.25), encoded by PSHAa2302.
- ATP + 6-hydroxymethyl dihydropterin => AMP + 2-Amino-4-hydroxy-6-hydroxymethyl-7-8-dihydropteridinediphosphate in the cytosol. ATP:2-amino-4-hydroxy-6-hydroxymethyl-7,8-dihydropteridine (EC 2.7.6.3), encoded by (PSHAa2301) or (PSHAa0603).
- ABEE + 2-Amino-4-hydroxy-6-hydroxymethyl-7-8-dihydropteridinediphosphate <=> PPi + Dihydropteroate in the cytosol. 2-Amino-4-hydroxy-6-hydroxymethyl-7,8-dihydropteridine- (EC 2.5.1.15), encoded by PSHAa0871.
- ABEE + 6-hydroxymethyl dihydropterin <=> H2O + Dihydropteroate in the cytosol. 2-Amino-4-hydroxy-6-hydroxymethyl-7,8-dihydropteridine:4- (EC 2.5.1.15), encoded by PSHAa0871.
- ATP + L-Glutamate + Dihydropteroate => ADP + Phosphate + H+ + Dihydrofolate in the cytosol. 7,8-dihydropteroate:L-glutamate ligase (ADP-forming) (EC 6.3.2.17), encoded by PSHAa2073.
- NADH + H+ + Dihydrobiopterin <=> NAD + Tetrahydrobiopterin in the cytosol. NADH:6,7-dihydropteridine oxidoreductase (EC 1.5.1.34), encoded by PSHAa1234.
- NADPH + H+ + Dihydrobiopterin <=> NADP + Tetrahydrobiopterin in the cytosol. NADPH:6,7-dihydropteridine oxidoreductase (EC 1.5.1.34), encoded by PSHAa1234.
- L-Glutamine + Chorismate <=> L-Glutamate + ADC in the cytosol. chorismate:L-glutamine aminotransferase (EC 2.6.1.85), encoded by (PSHAa1292) or (PSHAa1165).
- ATP + L-Glutamate + Tetrahydrofolate => ADP + Phosphate + H+ + THF-L-glutamate in the cytosol. Tetrahydrofolate:L-glutamate gamma-ligase (ADP-forming) (EC 6.3.2.17), encoded by PSHAa2073.
- ADC => Pyruvate + H+ + ABEE in the cytosol. 4-amino-4-deoxychorismate pyruvate-lyase (EC 4.1.3.38), encoded by PSHAa1805.

Genes: PSHAa0073, PSHAa0549, PSHAa0871, PSHAa1234, PSHAa1805, PSHAa2302, PSHAa2073, PSHAa2301, PSHAa0603, PSHAa1292, PSHAa1165, PSHAa2977, PSHAa2976, PSHAb0500